retinol
Type: small molecule
Organism: Homo sapiens
Identifier: CHEBI:50211

Curated causal relations that act on it:
1. RBP1 (Retinol-binding protein 1) up-regulates the quantity of retinol (small molecule) by relocalization.
  Evidence (PMID 31963453): Once in the cytosol, retinol molecules are sequestered by membrane systems and bind to Cellular retinol-binding protein 1 (CRBP1), which plays a role in vitamin A cytoplasmic trafficking
2. RBP4 (Retinol-binding protein 4) up-regulates the quantity of retinol (small molecule) by relocalization.
  Evidence (PMID 31963453; Homo sapiens): In the blood, serum retinol travels in association with Retinol-binding protein 4 (RBP4)
3. STRA6 (Receptor for retinol uptake STRA6) up-regulates the quantity of retinol (small molecule) by relocalization.
  Evidence (PMID 17255476; Bos taurus): We identified in bovine retinal pigment epithelium cells STRA6, a multitransmembrane domain protein, as a specific membrane receptor for RBP. STRA6 binds to RBP with high affinity and has robust vitamin A uptake activity from the vitamin A-RBP complex
4. DHRS9 (Dehydrogenase/reductase SDR family member 9) down-regulates the quantity of retinol (small molecule) by chemical modification.
  Evidence (PMID 21621639; Homo sapiens): Currently, at least three RDH seem physiologically involved in converting all-trans-retinol into all-trans-retinal: RDH1, RDH10 and DHRS10
5. LRAT (Lecithin retinol acyltransferase) down-regulates the quantity of retinol (small molecule) by chemical modification.
  Evidence (PMID 18093970; Mus musculus): We investigated the role of retinyl ester formation catalyzed by lecithin:retinol acyltransferase (LRAT) in regulating retinoid homeostasis during embryogenesis
6. RDH10 (Retinol dehydrogenase 10) down-regulates the quantity of retinol (small molecule) by chemical modification.
  Evidence (PMID 21621639; Homo sapiens): Currently, at least three RDH seem physiologically involved in converting all-trans-retinol into all-trans-retinal: RDH1, RDH10 and DHRS10
7. RDH5 (Retinol dehydrogenase 5) down-regulates the quantity of retinol (small molecule) by chemical modification.
  Evidence (PMID 21621639; Homo sapiens): Currently, at least three RDH seem physiologically involved in converting all-trans-retinol into all-trans-retinal: RDH1, RDH10 and DHRS10